# Steroid lactone
KEGG compound C15507

[Reactions]
- Ketosteroid + NADPH + H+ + Oxygen <=> Steroid lactone + NADP+ + H2O (R07193, EC 1.14.13.54)

[Cross-references]
- PubChem: 17396499
- ChEBI: 26766
